# STAT5A homodimer

Organism: Homo sapiens
Source: CORUM
Purification: electrophoretic mobility shift assay
Reference: PMID 10594041

Subunits (1):
- STAT5A (signal transducer and activator of transcription 5A): Signal transducer and activator of transcription 5A; 2 copies

Functions: positive regulation of DNA-templated transcription
